Siroheme biosynthesis in Ruthia magnifica subsp. Calyptogena magnifica

Class: Porphyrin-containing compound metabolism

Sub-pathway: precorrin-2 from uroporphyrinogen III
Step 1 of 1: Siroheme synthase, gene cysG (Rmag_0270), UniProt A1AVU5, EC 2.1.1.107, 1.3.1.76, 4.99.1.4
  uroporphyrinogen III + 2 S-adenosyl-L-methionine = precorrin-2 + 2 S-adenosyl-L-homocysteine + H(+) [RHEA:32459]
  precorrin-2 + NAD(+) = sirohydrochlorin + NADH + 2 H(+) [RHEA:15613]
  siroheme + 2 H(+) = sirohydrochlorin + Fe(2+) [RHEA:24360]
  Function: Multifunctional enzyme that catalyzes the SAM-dependent methylations of uroporphyrinogen III at position C-2 and C-7 to form precorrin-2 via precorrin-1. Then it catalyzes the NAD-dependent ring dehydrogenation of precorrin-2 to yield sirohydrochlorin. Finally, it catalyzes the ferrochelation of sirohydrochlorin to yield siroheme.
  Evidence for the pathway: by sequence model

Sub-pathway: sirohydrochlorin from precorrin-2
Step 1 of 1: Siroheme synthase, gene cysG (Rmag_0270), UniProt A1AVU5, EC 2.1.1.107, 1.3.1.76, 4.99.1.4
  uroporphyrinogen III + 2 S-adenosyl-L-methionine = precorrin-2 + 2 S-adenosyl-L-homocysteine + H(+) [RHEA:32459]
  precorrin-2 + NAD(+) = sirohydrochlorin + NADH + 2 H(+) [RHEA:15613]
  siroheme + 2 H(+) = sirohydrochlorin + Fe(2+) [RHEA:24360]
  Evidence for the pathway: by sequence model

Sub-pathway: siroheme from sirohydrochlorin
Step 1 of 1: Siroheme synthase, gene cysG (Rmag_0270), UniProt A1AVU5, EC 2.1.1.107, 1.3.1.76, 4.99.1.4
  uroporphyrinogen III + 2 S-adenosyl-L-methionine = precorrin-2 + 2 S-adenosyl-L-homocysteine + H(+) [RHEA:32459]
  precorrin-2 + NAD(+) = sirohydrochlorin + NADH + 2 H(+) [RHEA:15613]
  siroheme + 2 H(+) = sirohydrochlorin + Fe(2+) [RHEA:24360]
  Evidence for the pathway: by sequence model
